SNORA51 (Homo sapiens): relations recorded in Comparative Toxicogenomics Database

SNORA51 is affected by doxorubicin [PMID 29803840]; versicolorin A [PMID 32106047].